A compound

## Properties
  Formula: C4H6O2
  Exact mass: 86.0368
  Mol weight: 86.09

The compound described above: Vinyl acetate
KEGG compound C19309

## Cross-references
  CAS: 108-05-4
  PubChem: 124489981
  ChEBI: 46916
